superpathway of methanogenesis

Organisms with evidence: Methanothermobacter thermautotrophicus, Methylorubrum extorquens AM1, Methanosarcina barkeri, Methanosarcina thermophila, Salmonella enterica subsp. enterica serovar Typhimurium str. LT2, Acetoanaerobium sticklandii, Escherichia coli str. K-12 substr. MG1655, Thermotoga maritima, Clostridium acetobutylicum ATCC 824, Chlamydomonas reinhardtii, Clostridium kluyveri, Mycoplasmoides pneumoniae M129, Fructilactobacillus sanfranciscensis, Clostridium acetobutylicum, Paracoccus denitrificans, Roseovarius nubinhibens ISM, Neomoorella thermoacetica, Rhodospirillum rubrum
Source: MetaCyc
The source copy stores no step order; order and directions below are inferred from shared metabolites.

Reactions in order:
1. tetrahydromethanopterin + a formylmethanofuran + H+ <=> 5-formyl-tetrahydromethanopterin + a methanofuran (EC 2.3.1.101; 2.3.1.101-RXN)
   enzyme: formylmethanofuran:H4SPT formyltransferase, gene not recorded
   enzyme: formylmethanofuran:H4MPT formyltransferase, gene not recorded (protein Ftr)
   enzyme: formylmethanofuran:H4MPT formyltransferase [Methanothermobacter thermautotrophicus], encoded by ftr
   follows step 5
2. H+ + 5-formyl-tetrahydromethanopterin <=> 5,10-methenyltetrahydromethanopterin + H2O (EC 3.5.4.27; 3.5.4.27-RXN)
   enzyme: methenyltetrahydropterin cyclohydrolase [Methylobacterium extorquens], encoded by mch (MexAM1_META1p1763); activated by Na+
   enzyme: methenyl-H4SPT cyclohydrolase, gene not recorded (protein Mch)
   enzyme: methenyl-H4MPT cyclohydrolase, gene not recorded (protein Mch); activated by Mg2+; inhibited by 10-formyl-tetrahydromethanopterin, Mn2+
   enzyme: methenyl-H4MPT cyclohydrolase [Methanothermobacter thermautotrophicus], encoded by mch; located in cytosol
3. 5,10-methenyltetrahydromethanopterin + H2 <=> 5,10-methylene-tetrahydromethanopterin + H+ (EC 1.12.98.2; H2-METHYLENE-THMPT-DEHYDRO-RXN)
   enzyme: H2-forming methylene-H4MPT dehydrogenase [Methanothermobacter thermautotrophicus], encoded by hmd (MTH_1142)
4. 5,10-methylene-tetrahydromethanopterin + a reduced factor 420 <=> N5-methyltetrahydromethanopterin + an oxidized factor 420 (EC 1.5.98.2; METHELENE-THMPT-OXI-RXN)
   enzyme: F420-dependent methylene-H4MPT reductase [Methanothermobacter thermautotrophicus], encoded by mer (MTH_1752)
5. coenzyme M + N5-methyltetrahydromethanopterin + 2 Na+ => methyl-CoM + tetrahydromethanopterin + 2 Na+ [out] (EC 2.1.1.86; 2.1.1.86-RXN)
   enzyme: methyl-H4MPT:coenzyme M methyltransferase, gene not recorded (protein MtrH subunit + MtrG subunit + MtrF subunit + MtrE subunit + MtrD subunit + MtrC subunit + MtrB subunit + MtrA subunit); cofactors: an iron-sulfur cluster, Coα-[α-(5-hydroxybenzimidazolyl)]-cobamide; inhibited by oxygen
   enzyme: methyl-H4MPT:coenzyme M methyltransferase [Methanothermobacter thermautotrophicus], encoded by mtrA
   enzyme: methyl-H4MPT:coenzyme M methyltransferase [Methanothermobacter thermautotrophicus], encoded by mtrB, mtrC, mtrD, mtrE, mtrF, mtrG, mtrH; located in plasma membrane
6. a [methyl-Co(III) trimethylamine-specific corrinoid protein] + coenzyme M => methyl-CoM + a [Co(I) trimethylamine-specific corrinoid protein] + H+ (EC 2.1.1.247; RXN-8103)
   enzyme: methylated MttC protein:CoM methyltransferase [Methanosarcina barkeri], encoded by mtbA (O30640)
   follows step 7
7. trimethylamine + a [Co(I) trimethylamine-specific corrinoid protein] + H+ => a [methyl-Co(III) trimethylamine-specific corrinoid protein] + dimethylamine (EC 2.1.1.250; RXN-8102)
   enzyme: trimethylamine methyltransferase [Methanosarcina barkeri], encoded by mttB (O93658)
8. a [methyl-Co(III) dimethylamine-specific corrinoid protein] + coenzyme M => methyl-CoM + a [Co(I) dimethylamine-specific corrinoid protein] + H+ (EC 2.1.1.247; RXN-8101)
   enzyme: methylated MtbC protein:CoM methyltransferase [Methanosarcina barkeri], encoded by mtbA (O30640)
   follows step 9
9. dimethylamine + a [Co(I) dimethylamine-specific corrinoid protein] + H+ => a [methyl-Co(III) dimethylamine-specific corrinoid protein] + methylamine (EC 2.1.1.249; RXN-8100)
   enzyme: dimethylamine methyltransferase [Methanosarcina barkeri], encoded by mtbB1 (O93661); activated by ATP (allosteric); inhibited by methylamine
   follows step 7
10. methylamine + a [Co(I) methylamine-specific corrinoid protein] + H+ => a [methyl-Co(III) methylamine-specific corrinoid protein] + ammonium (EC 2.1.1.248; RXN-8098)
   enzyme: monomethylamine methyltransferase [Methanosarcina barkeri], encoded by mtmB (O30642)
   follows step 11
11. a [methyl-Co(III) methylamine-specific corrinoid protein] + coenzyme M => methyl-CoM + a [Co(I) methylamine-specific corrinoid protein] + H+ (EC 2.1.1.247; RXN-8099)
   enzyme: methylated MtmC protein:CoM methyltransferase [Methanosarcina barkeri], encoded by mtbA (O30640)
12. methanol + a [Co(I) methanol-specific corrinoid protein] + H+ => a [methyl-Co(III) methanol-specific corrinoid protein] + H2O (EC 2.1.1.90; RXN-8095)
   enzyme: methanol:MtaC protein Co-methyltransferase [Methanosarcina barkeri], encoded by mtaB (Mbar_A0741); cofactors: Coα-[α-(5-hydroxybenzimidazolyl)]-cobamide, Zn2+; inhibited by pyridoxal 5'-phosphate
   follows step 13
13. a [methyl-Co(III) methanol-specific corrinoid protein] + coenzyme M <=> methyl-CoM + a [Co(I) methanol-specific corrinoid protein] + H+ (EC 2.1.1.246; RXN-8096)
   enzyme: MtaC protein: coenzyme M methyltransferase [Methanosarcina barkeri], encoded by mtaA (Mbar_A1054); cofactors: Zn2+; inhibited by EGTA, o-phenanthroline, EDTA
14. 5-methyl-tetrahydrosarcinapterin + coenzyme M <=> methyl-CoM + tetrahydrosarcinapterin (EC 2.1.1.-; MTRMBARK-RXN)
   enzyme: methyl-H4SPT:CoM methyltransferase, gene not recorded
15. methyl-CoM + coenzyme B <=> CoB-CoM heterodisulfide + methane (EC 2.8.4.1; METHYL-COM-HTP-RXN)
   enzyme: methyl-coenzyme M reductase [Methanothermobacter thermautotrophicus], encoded by mcrA (MTH_1164) + mcrB (MTH_1168) + mcrG (MTH_1165); cofactors: oxidized coenzyme F430; activated by titanium (III) citrate, ATP (allosteric); inhibited by 3-bromopropanesulfonate (competitive), N-6-mercaptohexanoyl-L-threonine phosphate (competitive), 2-bromoethanesulfonate (competitive), 2-azidoethanesulfonate (competitive), 4-bromobutanesulfonate (competitive), N-8-mercaptooctanoylthreonine phosphate (competitive)
   enzyme: methyl-CoM reductase, gene not recorded (protein α subunit + β subunit + γ subunit); cofactors: oxidized coenzyme F430
   enzyme: 2-(methylthio)ethanesulfonate:N-(7-thioheptanoyl)-3-O-phosphothreonine S-(2-sulfoethyl)thiotransferase, gene not recorded (protein α subunit + β subunit + γ subunit); cofactors: oxidized coenzyme F430
   enzyme: methyl-coenzyme M reductase [Methanothermobacter thermautotrophicus], encoded by mrtA (MTH_1129) + mrtB (MTH_1132) + mrtG (MTH_1130); cofactors: oxidized coenzyme F430
   enzyme: methyl-coenzyme M reductase [Methanosarcina barkeri], encoded by mcrG, mcrB, mcrA
   enzyme: methyl-coenzyme M reductase [Methanosarcina thermophila], encoded by mcrG, mcrB, mcrA
   follows step 13, 5, 11, 8, 6
16. ATP + acetate <=> ADP + acetyl phosphate (EC 2.7.2.15, 2.7.2.1; ACETATEKIN-RXN)
   enzyme: acetate kinase [Salmonella enterica], encoded by eutP (STM2469), eutQ (STM2468)
   enzyme: acetate kinase, gene not recorded
   enzyme: acetate kinase [[Clostridium] sticklandii], encoded by ackA (E3PRH0)
   enzyme: acetate kinase [Escherichia coli], encoded by purT (b1849); located in cytosol
   enzyme: acetate kinase [Thermotoga maritima], encoded by ackA (TM_0274); cofactors: Mn2+; located in cytosol
   enzyme: acetate kinase [Clostridium acetobutylicum], encoded by ackA (CA_C1743); cofactors: Mn2+; inhibited by p-hydroxymercuribenzoate, Hg2+
   enzyme: acetate kinase, gene not recorded (protein Ack); cofactors: Mg2+; inhibited by phenylglyoxal, diethylpyrocarbonate
   enzyme: acetate kinase, gene not recorded; activated by Mg2+ (allosteric)
   enzyme: acetate kinase [Escherichia coli], encoded by ackA (b2296); cofactors: Mg2+; inhibited by p-chloromercuribenzoate; located in cytosol
   enzyme: acetate kinase [Chlamydomonas reinhardtii], encoded by ACK1 (A8J000); located in chloroplast
   enzyme: acetate kinase [Clostridium kluyveri], encoded by ackA (CKL_1391)
   enzyme: acetate kinase [Mycoplasma pneumoniae], encoded by ackA (MPN_533); located in cytosol
   enzyme: acetate kinase [Methanosarcina thermophila], encoded by ack
17. acetyl phosphate + coenzyme A <=> phosphate + acetyl-CoA (EC 2.3.1.8; PHOSACETYLTRANS-RXN)
   enzyme: phosphotransacetylase [Lactobacillus sanfranciscensis], encoded by pta (Q9F1X6)
   enzyme: phosphotransacetylase [Clostridium acetobutylicum], encoded by pta (CA_C1742); activated by K+, ammonium; inhibited by Na+
   enzyme: phosphate acetyltransferase [Escherichia coli], encoded by pta (b2297); activated by phosphoenolpyruvate, pyruvate; inhibited by NADH (noncompetitive), pyruvate, NADPH (noncompetitive), phosphoenolpyruvate, ATP (noncompetitive), ADP (noncompetitive); located in cytosol
   enzyme: phosphotransacetylase, gene not recorded; cofactors: K+; inhibited by phosphate, Na+, sulfate, arsenate
   enzyme: phosphate acetyltransferase [Mycoplasma pneumoniae], encoded by pta (MPN_428); located in cytosol
   enzyme: phosphotransacetylase, gene not recorded
   enzyme: phosphate acetyltransferase [Paracoccus denitrificans], encoded by pta (P39197)
   enzyme: phosphate acetyltransferase, gene not recorded
   enzyme: phosphate acetyltransferase [Roseovarius nubinhibens], encoded by pta (A3SR26)
   enzyme: phosphate acetyltransferase [Escherichia coli], encoded by eutD (b2458); activated by pyruvate; located in cytosol
   enzyme: phosphate acetyltransferase [Chlamydomonas reinhardtii], encoded by PAT2 (A8IZZ9); located in chloroplast
   enzyme: phosphate acetyltransferase [Thermotoga maritima], encoded by pta (TM_1130); activated by Mg2+, ammonium chloride; inhibited by ammonium sulfate; located in cytosol
   enzyme: phosphate acetyltransferase [Salmonella enterica], encoded by pduL (STM2047)
   enzyme: phosphate acetyltransferase [Clostridium kluyveri], encoded by pta (A5N801)
   enzyme: phosphate acetyltransferase [Methanosarcina thermophila], encoded by pta; located in plasma membrane
18. acetyl-CoA + a [Co(I) corrinoid Fe-S protein] + H+ <=> carbon monoxide + a [methyl-Co(III) corrinoid Fe-S protein] + coenzyme A (EC 2.3.1.169; ACETYLSYNCLTH-RXN)
   enzyme: acetyl-CoA decarbonylase [Methanosarcina thermophila], encoded by cdhC1 (P72021)
   enzyme: CO-methylating acetyl-CoA synthase [Moorella thermoacetica], encoded by acsB (P27988); cofactors: A-cluster
19. carbon monoxide + H2O + 2 oxidized ferredoxin [iron-sulfur] cluster <=> CO2 + 2 reduced ferredoxin [iron-sulfur] cluster + 2 H+ (EC 1.2.7.4; 1.2.7.4-RXN)
   enzyme: carbon-monoxide dehydrogenase [Methanosarcina thermophila], encoded by cdhA1 (Q08368) + cdhB1 (P72020); cofactors: a [4Fe-4S] iron-sulfur cluster, Ni2+, Zn2+; inhibited by hydrogen cyanide
   enzyme: carbon-monoxide dehydrogenase [Rhodospirillum rubrum], encoded by cooS (P31896) + cooF (P31894); cofactors: C-cluster, a [4Fe-4S] iron-sulfur cluster; inhibited by oxygen
   enzyme: carbon monoxide dehydrogenase (ferredoxin) [Moorella thermoacetica], encoded by acsA (P27989); cofactors: a [4Fe-4S] iron-sulfur cluster, C-cluster
20. a [Co(I) corrinoid Fe-S protein] + 5-methyl-tetrahydrosarcinapterin + H+ <=> a [methyl-Co(III) corrinoid Fe-S protein] + tetrahydrosarcinapterin (EC 2.1.1.245; RXN-12908)
   enzyme: corrinoid protein:5-methyltetrahydrosarcinapterin methyltransferase [Methanosarcina thermophila], encoded by cdhD1 (Q50538) + cdhE1 (Q50539); cofactors: a [4Fe-4S] iron-sulfur cluster, a corrinoid
21. 2 oxidized ferredoxin [iron-sulfur] cluster + a formylmethanofuran + H2O <=> 2 reduced ferredoxin [iron-sulfur] cluster + a methanofuran + CO2 + H+ (EC 1.2.7.12; FORMYLMETHANOFURAN-DEHYDROGENASE-RXN)
   enzyme: formylmethanofuran dehydrogenase, gene not recorded (protein FwdA protein + FwdB protein + FwdC protein + FwdD protein); cofactors: bis(guanylyl tungstenpterin) cofactor
   enzyme: formylmethanofuran dehydrogenase [Methanothermobacter thermautotrophicus], encoded by fmdC (MTH_918); cofactors: bis(guanylyl molybdopterin) cofactor; inhibited by hydrogen cyanide
   enzyme: formylmethanofuran dehydrogenase, gene not recorded (protein FmdA + FmdB + FmdC + FmdD + FmdE + FmdF); cofactors: bis(guanylyl molybdopterin) cofactor, a [4Fe-4S] iron-sulfur cluster; inhibited by hydrogen cyanide
   enzyme: formylmethanofuran dehydrogenase [Methanosarcina barkeri], encoded by fmdF, fmdE, fmdD, fmdC, fmdB, fmdA
   enzyme: formylmethanofuran dehydrogenase [Methanothermobacter thermautotrophicus], encoded by fmdB, fwdD, fwdC, fwdB, fwdA

Genes (53): ftr, mch, hmd, mer, mtrA, mtrB, mtrC, mtrD, mtrE, mtrF, mtrG, mtrH, mtbA, mttB, mtbB1, mtmB, mtaB, mtaA, mcrA, mcrB, mcrG, mrtA, mrtB, mrtG, eutP, ackA, purT, ACK1, eutQ, ack, pta, eutD, PAT2, pduL, cdhC1, acsB, cdhA1, cdhB1, cooS, cooF, acsA, cdhD1, cdhE1, fmdC, fmdF, fmdE, fmdD, fmdB, fmdA, fwdD, fwdC, fwdB, fwdA

Identifier: PWY-6830
Pathway class: Methanogenesis
Sub-pathways: methanogenesis from methanol; methanogenesis from acetate; methanogenesis from H2 and CO2; acetate and ATP formation from acetyl-CoA I; methanogenesis from methylamine; methanogenesis from dimethylamine; methanogenesis from trimethylamine
Expected taxonomic range: Euryarchaeota
